Relations of Homo sapiens MYLK in Comparative Toxicogenomics Database, through Pathway Commons
Gene-to-gene relations here were derived automatically, often by joining two papers through a shared chemical. They need not mean that one gene acts on the other.

MYLK changes the state of PTK2.
MYLK controls expression of OCLN [PMID 34464088].
MYLK has its expression controlled by NOG [PMID 27188386]; TGFB1 [PMID 30165855]; TNF; TP73.
MYLK is affected by 17beta-estradiol [PMID 17404688, 19687787, 20660070, 20823114, 30165855]; 2,2',4,4'-Tetrabromodiphenyl ether [PMID 19095052]; 2,4,6-tribromophenol [PMID 31675489]; 2-(2-amino-3-methoxyphenyl)chromen-4-one [PMID 10733514, 18710790, 32683294]; 4-hydroxynon-2-enal [PMID 12419474]; 5-aza-2'-deoxycytidine [PMID 17145863]; Arsenic Trioxide [PMID 26238599, 32683294]; Benzo[k]fluoranthene [PMID 21635667]; CGP 52608 [PMID 28238834]; CH-223191 [PMID 28655636]; Ca ++ [PMID 10640419, 11054866]; Copper [PMID 20971185, 24690739]; Dasatinib [PMID 20579391]; Dithiothreitol [PMID 31873818]; FR900359 [PMID 37730182]; Glucose [PMID 34464088]; Indeno[1,2,3-cd]pyrene [PMID 21635667]; ML-7 [PMID 9572834, 10198341, 10733514, 11054866, 12534346, 17509155 and 2 more]; N-methyl-N'-nitro-N-nitrosoguanidine [PMID 12634122]; Nor-9-carboxy-delta9-THC [PMID 30521419]; PP2 [PMID 31873818]; S-(1,2-dichlorovinyl)-L-cysteine [PMID 35811015]; Triptolide [PMID 33675858]; acrolein [PMID 32699268]; acrylamide [PMID 32763439].
MYLK is affected by actinomycin D [PMID 15701621]; aflatoxin B1 [PMID 20106945, 21632981, 21641981, 22100608, 27153756, 30157460]; all-trans-retinoic acid [PMID 21934132]; alpha-pinene [PMID 32699268]; aristolochic acid A [PMID 33212167]; belinostat [PMID 26272509]; benzo[a]pyrene [PMID 20106945, 21632981, 26238291, 27901495, 32234424]; bis(2-ethylhexyl) phthalate [PMID 31163220]; bisphenol A [PMID 31601247]; bucladesine [PMID 20823114]; butanal [PMID 26079696]; caffeine [PMID 35688186]; calcitriol [PMID 21592394]; carbamazepine [PMID 25979313]; cisplatin [PMID 27392435, 30871063]; crocidolite asbestos [PMID 25351596]; curcumin [PMID 21594647]; cycloheximide [PMID 15701621]; cyclosporin A [PMID 19770486, 20106945, 25562108, 27989131]; decabromodiphenyl ether [PMID 33675858]; dexamethasone [PMID 25047013]; dimethylarsinous acid [PMID 16507463]; disulfiram [PMID 24690739]; dorsomorphin [PMID 27188386]; doxorubicin [PMID 29803840].
MYLK is affected by entinostat [PMID 26272509, 27188386]; ethanol [PMID 10198341, 25226407]; fenofibrate [PMID 25572481]; fulvestrant [PMID 31601247]; genistein [PMID 22228119]; hydrogen peroxide [PMID 23410634]; indometacin [PMID 24737281]; ivermectin [PMID 32959892]; lipopolysaccharide [PMID 35811015]; luteolin [PMID 33675858]; medroxyprogesterone acetate [PMID 20823114]; menadione [PMID 23410634]; mercury dibromide [PMID 26272509, 27188386]; methylarsonous acid [PMID 16507463, 20886546]; methylmercury chloride [PMID 28001369]; nickel atom [PMID 24768652, 25583101]; ouabain [PMID 28795476]; ozone [PMID 32699268]; p-chloromercuribenzoic acid [PMID 26272509, 27188386]; p-cresol sulfate [PMID 31873818]; panobinostat [PMID 26272509, 27188386]; paracetamol [PMID 21420995, 22230336, 29067470]; phenylmercury acetate [PMID 26272509, 27188386]; progesterone [PMID 17404688, 19687787, 20660070]; quercetin [PMID 21632981].
MYLK is affected by silicon dioxide [PMID 25351596]; sirolimus [PMID 21245298]; sodium arsenite [PMID 16507463, 35314868]; sulforaphane [PMID 31838189]; telmisartan [PMID 34464088]; temozolomide [PMID 31758290]; tert-butyl hydroperoxide [PMID 12419474, 23410634]; testosterone [PMID 21592394]; titanium dioxide [PMID 34973136]; trichostatin A [PMID 24935251, 26238599, 26272509, 27188386]; urethane [PMID 28818685]; valproic acid [PMID 23179753, 24383497, 24935251, 25979313, 26238599, 26272509 and 3 more]; volatile organic compound [PMID 32699268]; vorinostat [PMID 26238599].
MYLK is in a complex with RORA.